Candidate Homo sapiens genes, from OCR of the figure and alias matching: NPM1, CDH1, SKP2

Caption: The schematic representation of how NPM1 promotes proliferation in breast cancer.Notes: NPM1 upregulates CDH1 levels, which accelerate Skp2 degradation, thereby mediating the ubiquitination of p27kip1, and then induce the proliferation in breast cancer.
Paper: Knockdown of nucleophosmin 1 suppresses proliferation of triple-negative breast cancer cells through activating CDH1/Skp2/p27kip1 pathway. De Zeng, et al. Cancer Manag Res. 2019;11:143-156. PMC6306051, F7
Pathway figure: Knockdown of nucleophosmin 1 suppresses proliferation of triple-negative breast cancer cells through activating CDH1/Skp2/p27kip1 pathway
